Ortholog: nuclear mitotic apparatus protein 1
KEGG ortholog K16808
Symbol: NUMA1

[Diseases]
- Acute promyelocytic leukemia (H02542)

[Functional classification]
- KEGG Orthology (KO) > Brite Hierarchies > Protein families: genetic information processing > Chromosome and associated proteins
- Chromosome and associated proteins > Eukaryotic type > Centrosome formation proteins > Spindle formation proteins

[Genes in model organisms]
- Homo sapiens (human): NUMA1
- Mus musculus (house mouse): Numa1
- Rattus norvegicus (rat): Numa1
- Danio rerio (zebrafish): numa1

[References]
- Radulescu AE and Cleveland DW. NuMA after 30 years: the matrix revisited. Trends Cell Biol 20:214-22 (2010) doi:10.1016/j.tcb.2010.01.003
- Silk AD et al. Requirements for NuMA in maintenance and establishment of mammalian spindle poles. J Cell Biol 184:677-90 (2009) doi:10.1083/jcb.200810091
